Possible Homo sapiens genes, matched automatically to the figure's text: GAR1, EDA, MAF, FAS

Caption: Evidence of active A. massiliense glucuronate and glucarate metabolism pathways in vivo. The protein entities have acronyms/names as explained in the legend of . Metabolite names are given in black, blue arrows show an enzymatic activity, black arrows a transport activity, and hatched black arrows a link of a metabolite to a different catabolic pathway. We provide approximate abundance values of in vivo detected proteins using circles (behind their names). The darker the fill color, the higher the average abundance level in vivo. Grey-filled circle: protein not detected in the analyzed A. massiliense proteomes. Acronyms: MAF, mixed acid fermentation; FAS: fatty acid synthesis; P, phosphate; CoA, coenzyme A; E1/E2 cycle, pyruvate dehydrogenase complex.
Paper: Actinobaculum massiliense Proteome Profiled in Polymicrobial Urethral Catheter Biofilms. Yanbao Yu, et al. Proteomes. 2018 Dec;6(4):52. PMC6314084, F6
Pathway figure: Evidence of active A
